Ion channels in brain capillary pericytes
Brain Capillary Ion Channels: Physiology and Channelopathies. Osama F. Harraz, et al. Physiology (Bethesda). 2026 Jan 01;41(1). PMC12378794, F3

Several K+ channels have been reported in capillary pericytes, among which KATP is highly expressed. GsPCR activation in distal pericytes activates KATP channels and hyperpolarizes the cell. Pericyte hyperpolarization is transmitted to adjacent ECs to activate Kir2.1 channels; retrograde hyperpolarization subsequently dilates feeding arterioles. Pericytes also express Kir2, Kv and BKCa channels, but their exact roles in CBF regulation are not clear. Pericyte GqPCR activation is associated with increased cytosolic [Ca2+], not only through downstream IP3R activation but also via several other ion channels (Cav1.2, TMEM16A, TRPC3, Orai). VGCCs are the main Ca2+ influx pathway in ensheathing pericytes. TMEM16A and TRPC3 potentiate VGCC function, by depolarizing pericytes. TMEM16A is activated via IP3-mediated Ca2+ release from the sarcoplasmic reticulum stores, and TRPC3 is likely activated downstream of mechanosensitive GqPCR. The role of Cav1.2 in Ca2+ influx is minimal in distal thin-strand pericytes, a function that is likely mediated via store-operated Ca2+ entry, where STIM1/Orai signaling transduces when Ca2+ stores are depleted. Pericyte contraction leading to capillary constriction has been observed in AD and ischemic stroke. The excessive contraction involves TMEM16A upregulation, and excessive Ca2+ influx via VGCCs. Cav1.2 blockers decrease capillary stalling and enhance CBF in AD models, highlighting their involvement in AD pathogenesis
